Reaction: ATP + Glycine + UDP-N-acetylmuramate <-> ADP + Phosphate + UDP-N-acetylmuramoyl-glycine (SABIO-RK)

Escherichia coli: UDP-N-acetylmuramate---L-alanine ligase (EC 6.3.2.8), murC (P17952). Source: Overexpression, purification, and characterization of UDP-N-acetylmuramyl:L-alanine ligase from Escherichia coli (PMID 8550531).
  UDP-N-acetylmuramate + ATP + Glycine => UDP-N-acetylmuramoyl-glycine + ADP + Phosphate; activated by Ammonium sulfate; cofactor Mg2+; rate law Michaelis-Menten; recombinant; 37 °C; concentration(Ammonium sulfate) 0.025 M, concentration(Mg2+) 0.02 M, concentration(UDP-N-acetylmuramate) 0.0006 M, concentration(Glycine) 0 to 0.05 M, kcat/Km(Glycine) 1500 M^-1 s^-1, Km(Glycine) 0.00789 M, concentration(unknown compound) 0.0027 mg/ml, concentration(ATP) 0.002 M, kcat 11.68 s^-1, Vmax 0.000218 mol s^-1 g^-1